Curated chemical-gene interactions, Comparative Toxicogenomics Database
Organism: Rattus norvegicus

Effects on cell and tissue processes:
- the compound affects cellular respiration, in Hepatocytes (PMID 2477065)
- Ouabain affects the reaction [the compound affects cellular respiration], in Hepatocytes (PMID 2477065)

Compound: Gramicidin (MeSH D006096)
